# PCDHGA9
Organism: Homo sapiens
Protein name: Protocadherin gamma-A9

Receptors in cell-cell communication lists:
PCDHGA9 (Protocadherin gamma-A9): listed by CellChatDB v2, ConnectomeDB2025; PCDH signalling; cell-cell contact; inferred from the human pair; PMID 35253643, 32694982, 25171406